FAM83A: pathway-derived functional interactions
Reactome functional interaction network. Organism: Homo sapiens.

FAM83A is acted on by [expression control] GATA1, STAT3.